Transcription factor: MEF2D (myocyte enhancer factor 2D)
Species: Homo sapiens
Database: TRRUST v2
Content: regulatory links found by sentence-based text mining and checked by hand

Activated targets (3):
- ATF3 (activating transcription factor 3): PMID 17108111
- CD14 (CD14 molecule): PMID 12213324
- JUN (Jun proto-oncogene, AP-1 transcription factor subunit): PMID 12054430

Repressed targets (1):
- SOST (sclerostin): PMID 17696759

Targets, direction not stated (2):
- ATM (ATM serine/threonine kinase): PMID 24672010
- HDAC7 (histone deacetylase 7): PMID 15171250
